KN 62
Mus musculus, Comparative Toxicogenomics Database, MeSH C063302

KN 62 results in decreased activity of protein:
- Nr1i3 (PMID 11075820)

Interactions in context:
- KN 62 inhibits the reaction [bisphenol A results in increased expression of BAX protein] (PMID 24905940)
- KN 62 inhibits the reaction [bisphenol A results in decreased expression of BCL2 protein] (PMID 24905940)
- KN 62 inhibits the reaction [Vincristine results in increased expression of CACNA1H protein] (PMID 34286406)
- KN 62 inhibits the reaction [bisphenol A results in increased cleavage of CASP3 protein] (PMID 24905940)
- KN 62 inhibits the reaction [4-(3-3,4-p-menthadien-(1,8)-yl)olivetol results in increased phosphorylation of CREB1 protein] (PMID 30841431)
- KN 62 inhibits the reaction [O-1602 compound results in increased phosphorylation of CREB1 protein] (PMID 30841431)
- KN 62 inhibits the reaction [Vincristine results in increased expression of GJA1 protein] (PMID 34286406)
- KN 62 inhibits the reaction [NGF results in increased susceptibility to Capsaicin] (PMID 12815188)
- 1,4-bis(2-(3,5-dichloropyridyloxy))benzene inhibits the reaction [KN 62 results in decreased activity of NR1I3 protein] (PMID 11075820)
- Estradiol inhibits the reaction [KN 62 results in decreased activity of NR1I3 protein] (PMID 11075820)
- Estrone inhibits the reaction [KN 62 results in decreased activity of NR1I3 protein] (PMID 11075820)

Effects on cell and tissue processes:
- KN 62 inhibits the reaction [Calcimycin results in decreased axo-dendritic transport], in Ganglia, Spinal, Cells, Cultured (PMID 11575541)
- KN 62 inhibits the reaction [Lidocaine results in decreased axo-dendritic transport], in Ganglia, Spinal, Cells, Cultured (PMID 11575541)
- KN 62 inhibits the reaction [[Vincristine results in increased positive regulation of protein serine/threonine kinase activity] which results in increased calmodulin-dependent protein kinase activity], in Astrocytes, Cells, Cultured (PMID 34286406)
- [KN 62 results in increased negative regulation of protein serine/threonine kinase activity] which results in decreased calmodulin-dependent protein kinase activity, in Astrocytes, Cells, Cultured (PMID 34286406)
- KN 62 inhibits the reaction [Lidocaine results in decreased cell population proliferation], in Ganglia, Spinal, Cells, Cultured (PMID 11575541)
- KN 62 results in increased negative regulation of protein serine/threonine kinase activity, in Astrocytes, Cells, Cultured (PMID 34286406)
- KN 62 inhibits the reaction [[Adenosine Triphosphate results in increased phospholipid catabolic process] which results in increased abundance of Arachidonic Acid], in Peritoneal Cavity, Macrophages, Cells, Cultured (PMID 23041292)
- KN 62 inhibits the reaction [Vincristine results in increased positive regulation of protein serine/threonine kinase activity], in Astrocytes, Cells, Cultured (PMID 34286406)
- KN 62 inhibits the reaction [bisphenol A affects regulation of mitochondrial membrane potential], in Sertoli Cells, Cell Line (PMID 24905940)
- KN 62 inhibits the reaction [bisphenol A results in increased release of cytochrome c from mitochondria], in Sertoli Cells, Cell Line (PMID 24905940)
- KN 62 affects xenobiotic transport, in Astrocytes, Cells, Cultured (PMID 18942742)
- [KN 62 affects xenobiotic transport] which results in decreased uptake of Propidium, in Astrocytes, Cells, Cultured (PMID 18942742)
- [KN 62 affects xenobiotic transport] which results in decreased uptake of YO-PRO 1, in Astrocytes, Cells, Cultured (PMID 18942742)
